Activated, NMDA receptor leads to Increased, intracellular sodium (Na+)
Key event relationship 1454, AOP-Wiki
Upstream event: Activated, NMDA receptor
Downstream event: Increased, intracellular sodium (Na+)

Part of:
- Molecular events lead to epilepsy (AOP 215)
- presynaptic neuron 1 activation to epilepsy (AOP 230)